# Fgf23 (fibroblast growth factor 23)

Organism: Mus musculus
Source: PhosphoSitePlus regulatory sites

Modified sites with a known effect (1):
- S212 phosphorylation: SCSRELPsAEEGGPA | function: protein stabilization | process: exocytosis, induced | PMID 25195776

Protein type: Cytokine; Secreted; Secreted, signal peptide
UniProt: Q9EPC2
